PLA2G4A (phospholipase A2, group IVA (cytosolic, calcium-dependent))
Signalling relations curated in SPIKE. Organism: Homo sapiens.

- Interacts with: ELF3 (Y2H) [PMID 17145710, 17353931]